Candidate Homo sapiens genes, from OCR of the figure and alias matching: CASP4, CASP3, CASP5, CASP1, CASP6, PIK3CG, PIK3R3, PIK3R4, CASP14, PIK3R6, PIK3R5, CASP12, CASP8, PIK3CB, MAPK12, CASP2, MAPK11, MAPK14, CASP9, CASP7, MAPK13, EIF2AK3, PIK3CA, PIK3CD, CASP10

Caption: Schematic representation of Dox- and AD198-induced apoptosis and chemosensitization by inhibition of the PI3K/AKT pathway with LY294002 in OSCCs in vitro. (A) Dox and AD198 treatments of SCC25 cells induced apoptosis through the generation of ROS, activation of the p38 MAPK pathway, and downstream activation of the caspase 3/7 apoptotic pathway. Dox and AD198 increased the activity of PI3K/AKT signaling pathway and ERK1/2 signaling pathway. (B) Upon inhibition of PI3K, neither Dox nor AD198 induced phosphorylation of AKT (Ser473) or ERK1/2. Inhibition of PI3K/AKT induced a greater anti-proliferative effect of Dox or AD198 by further increasing the p38 MAPK pathway and the caspase 3/7 apoptotic pathway.
Paper: Inhibition of the PI3K/AKT Pathway Sensitizes Oral Squamous Cell Carcinoma Cells to Anthracycline-Based Chemotherapy In Vitro. Dmitriy Smolensky, et al. J Cell Biochem. ;118(9):2615-2624. PMC5572634, F6
Pathway figure: Dox- and AD198-induced apoptosis and chemosensitization by inhibition of the PI3K/AKT pathway with LY294002 in OSCCs in vitro
